Reaction: indolin-2-one + NAD(P)H + O2 = 3-hydroxyindolin-2-one + NAD(P) + H2O
Not balanced or not checked.

The same reaction in each source database:
- ModelSEED: O2 + H+ + Indolin-2-one + NADH-P-OR-NOP = H2O + Dioxindole + NAD-P-OR-NOP

Names: indolin-2-one monooxygenase; RXN-6682.c
EC numbers: 1.14.13.138 (Transferred entry: 1.14.14.157)
Source identifiers: ModelSEED rxn24188
MetaNetX MNXR176921
